SEED subsystem: Valine degradation

The catabolism of L-valine involves its conversion via 2-keto-isovalerate to isobutyryl-CoA, which is desaturated to form the alpha,beta-unsaturated thioester methylacrylyl-CoA. Hydration to 3-hydroxy-isobutyryl-CoA and thioester hydrolysis forms the diffusible and transportable compound 3-hydroxy-isobutyrate. Finally, this beta-hydroxy acid is oxidized to methylmalonate-semialdehyde and thioesterified to form propionyl-CoA.

The first two steps in BCAA (Branched-Chain Alpha-keto Acid) catabolism are common to the three BCAAs. BCAT catalyzes transamination of BCAAs, which is a reversible reaction to form BCKAs, and the BCKDH complex catalyzes the oxidative decarboxylation of BCKAs, an irreversible reaction. Since the BCKDH complex commits BCAAs to degradation and the BCKDH complex is subject to regulation by covalent modification, it is believed that the BCKDH complex catalyzes the rate-limiting step in the overall catabolism of the BCAAs.

The BCKDH complex is regulated by a phosphorylation/dephosphorylation cycle. BCKDH kinase is responsible for inactivation of the complex by phosphorylation of the E1{alpha}-subunit of the complex, and BCKDH phosphatase is responsible for activation of the complex by dephosphorylation of E1{alpha}.
Many reports suggest that the BCKDH kinase plays an important role in the regulation of the complex activity. The BCKDH phosphatase undoubtedly performs a significant role in the regulation of BCKDH complex activity, but little is known about the phosphatase, although it has been purified from bovine kidney.

======VARIANT CODES:=============================

1.0 - All genes of Valine degradation pathway are present;

1.x - Valine degradation pathway with missing genes(often they are the components of Branched-chain alpha-keto acid dehydrogenase complex and there is a annotation problem - conflict with other dehydrogenase complexes)

2.0 - Isobutyryl-CoA precursor goes straight to Branched-chain fatty acids biosynthesis ( as in Listeria)

-1 - No Valine degradation pathway